Text mining of the figure suggests these Homo sapiens genes: DCDC2, STAT3, NEUROG2, NEUROG1, NEUROD2, MAPK1, MAPK3

Caption: Representative scheme illustrating Baicalin’s role in the proliferation and differentiation of NSCs by regulating the JAK/STAT3 Signaling pathway.
Paper: Baicalin regulates stem cells as a creative point in the treatment of climacteric syndrome. Qian Wei, et al. Front Pharmacol. 2022;13:986436. PMC9666758, F4
Pathway figure: Baicalin regulates stem cells as a creative point in the treatment of climacteric syndrome
